# biotin synthase (Biotin synthase, bioB, UniProt Q02TR6)

Organism: Pseudomonas aeruginosa UCBPP-PA14
EC: 2.8.1.6

## Reactions catalysed
Dethiobiotin + 2 S-Adenosylmethionine + 2 Hydrogen Ion + a sulfurated [sulfur carrier] => Biotin + 2 L-Methionine + 2 5'-Deoxyadenosine

## Function
Catalyzes the conversion of dethiobiotin (DTB) to biotin by the insertion of a sulfur atom into dethiobiotin via a radical-based mechanism.